A compound

Properties
  Sequence: Ala Pro Ser Gly Ala Gln Arg Leu Tyr Gly Phe Gly Leu-NH2
  Type: Peptide
  Organism: Diploptera punctata [UP:ALLS_DIPPU]

This compound is Allatostatin I.
KEGG compound C15880

Cross-references
  CAS: 123209-95-0
  PubChem: 47205200
  ChEBI: 80151
  NIKKAJI: J2.795.057D
